Triacylglycerol (18:1(9Z)/18:1(11Z)/16:0) (cpd30593) in ModelSEED biochemistry

Formed in:
- Palmitoyl-CoA + 1,2-Diacyl-sn-glycerol (1-(9Z)-octadecenoyl,2-(11Z)-octadecenoyl, 18:1(9Z)/18:1(11Z)) <=> CoA + Triacylglycerol (18:1(9Z)/18:1(11Z)/16:0) (rxn34829)
- 1,2-Diacyl-sn-glycerol (1-(9Z)-octadecenoyl,2-(11Z)-octadecenoyl, 18:1(9Z)/18:1(11Z)) + 1-(11Z)-octadecenoyl,2-hexadecanoyl-sn-glycerol 3-phosphate <=> 1-octadec-11-enoyl-sn-glycerol 3-phosphate + Triacylglycerol (18:1(9Z)/18:1(11Z)/16:0) (rxn35066)
- 1,2-Diacyl-sn-glycerol (1-(9Z)-octadecenoyl,2-(11Z)-octadecenoyl, 18:1(9Z)/18:1(11Z)) + 1-(9Z)-octadecenoyl,2-hexadecanoyl-sn-glycerol 3-phosphate <=> 1-octadec-9-enoyl-sn-glycerol 3-phosphate + Triacylglycerol (18:1(9Z)/18:1(11Z)/16:0) (rxn35067)
Consumed in:
- H2O + Triacylglycerol (18:1(9Z)/18:1(11Z)/16:0) <=> H+ + Palmitate + 1,2-Diacyl-sn-glycerol (1-(9Z)-octadecenoyl,2-(11Z)-octadecenoyl, 18:1(9Z)/18:1(11Z)) (rxn35123)